Automatic matches of the figure's words to Homo sapiens gene names (unchecked): STAT1, TH, CXCL10, CXCL9, CXCL11, POLI, CD4

Caption: Controversial roles of IFN-γ in the TME of CRC. Antitumor: IFN-γ signaling from immune cells and a high IFNG.GS/ISG.RS ratio were associated with increased CD8+ T cells and NK cell activation, and high response to ICB immunotherapy. IFN-γ can prompt CD8+ T cells and NK cells infiltration into TME, promote the MHC-I expression, boost Th1 cells polarization, directly induce tumor cells apoptosis or non-apoptotic death, establish tumor cells dormancy and inhibit tumor cells proliferation by IFN-γ/STAT1 pathway or non-STAT1 signaling; immune evasion: IFN-γ signaling released by tumor cells and a low IFNG.GS/ISG.RS ratio were associated with resistance to ICB treatment. IFN-γ can induce tumor antigen loss, recruit MDSC and TAMs into the TME, induce tumor immunoediting, and facilitate the expression of PD-L1, IDO, and arginase in TME
Paper: Exploring immunotherapy in colorectal cancer. Junyong Weng, et al. J Hematol Oncol. 2022;15:95. PMC9288068, F4
Pathway figure: Exploring immunotherapy in colorectal cancer
